Klebsiella O3 lipopolysaccharide
Mus musculus, Comparative Toxicogenomics Database, MeSH C043237

Klebsiella O3 lipopolysaccharide results in increased expression of mRNA:
- Il1b, Il6, Tnf (PMID 25413579)

Klebsiella O3 lipopolysaccharide results in increased expression of protein:
- Il1b, Il6, Tnf (PMID 25413579)

Interactions in context:
- [Klebsiella O3 lipopolysaccharide co-treated with IFNG protein] results in increased phosphorylation of MAPK1 protein (PMID 28119078)
- [Klebsiella O3 lipopolysaccharide co-treated with IFNG protein] results in increased phosphorylation of MAPK3 protein (PMID 28119078)
- [Klebsiella O3 lipopolysaccharide co-treated with IFNG protein] results in increased phosphorylation of RELA protein (PMID 28119078)
- Quercetin inhibits the reaction [Klebsiella O3 lipopolysaccharide results in increased expression of IL1B mRNA] (PMID 25413579)
- Quercetin inhibits the reaction [Klebsiella O3 lipopolysaccharide results in increased expression of IL1B protein] (PMID 25413579)
- tin protoporphyrin IX inhibits the reaction [Quercetin inhibits the reaction [Klebsiella O3 lipopolysaccharide results in increased expression of IL1B mRNA]] (PMID 25413579)
- tin protoporphyrin IX inhibits the reaction [Quercetin inhibits the reaction [Klebsiella O3 lipopolysaccharide results in increased expression of IL1B protein]] (PMID 25413579)
- Quercetin inhibits the reaction [Klebsiella O3 lipopolysaccharide results in increased expression of IL6 mRNA] (PMID 25413579)
- Quercetin inhibits the reaction [Klebsiella O3 lipopolysaccharide results in increased expression of IL6 protein] (PMID 25413579)
- tin protoporphyrin IX inhibits the reaction [Quercetin inhibits the reaction [Klebsiella O3 lipopolysaccharide results in increased expression of IL6 mRNA]] (PMID 25413579)
- tin protoporphyrin IX inhibits the reaction [Quercetin inhibits the reaction [Klebsiella O3 lipopolysaccharide results in increased expression of IL6 protein]] (PMID 25413579)
- Quercetin inhibits the reaction [Klebsiella O3 lipopolysaccharide results in increased expression of TNF mRNA] (PMID 25413579)
- Quercetin inhibits the reaction [Klebsiella O3 lipopolysaccharide results in increased expression of TNF protein] (PMID 25413579)
- tin protoporphyrin IX inhibits the reaction [Quercetin inhibits the reaction [Klebsiella O3 lipopolysaccharide results in increased expression of TNF mRNA]] (PMID 25413579)
- tin protoporphyrin IX inhibits the reaction [Quercetin inhibits the reaction [Klebsiella O3 lipopolysaccharide results in increased expression of TNF protein]] (PMID 25413579)

Effects on cell and tissue processes:
- Klebsiella O3 lipopolysaccharide results in increased leukocyte migration involved in inflammatory response, in Lung (PMID 25413579)
